A biochemical reaction

Equation:
Dioscin + 2 H2O <=> 2 L-Rhamnose + Diosgenin 3-O-beta-D-glucopyranoside

Compounds:
- H2O (C00001, H2O)
- L-Rhamnose (C00507, C6H12O5)
- Dioscin (C08897, C45H72O16)
- Diosgenin 3-O-beta-D-glucopyranoside (C20709)

Substrate-product pairs:
- L-Rhamnose / Dioscin (RC00049)
- Dioscin / Diosgenin 3-O-beta-D-glucopyranoside (RC01992)

Name of this reaction: 3-O-[alpha-L-Rha-(1->4)-[alpha-L-Rha-(1->2)]-beta-D-Glc]diosgenin (3-O-beta-D-Glc-diosgenin-forming)
KEGG reaction R10582

Enzymes:
- dioscin glycosidase (3-O-beta-D-Glc-diosgenin-forming) (EC 3.2.1.190)

Cross-references:
- RHEA: 38942
